Relations of Homo sapiens ARHGAP35 in Comparative Toxicogenomics Database, through Pathway Commons
This database curates links between chemicals and genes. Its gene-to-gene pairs are inferred by rule, often only because both genes are linked to the same chemical, so the cited papers may not show a direct effect.

ARHGAP35 controls expression of THBS1 [PMID 23178654].
ARHGAP35 has its expression controlled by FGF2 [PMID 37664457].
ARHGAP35 has its state changed by AQP7 [PMID 11972053, 32406909]; AQP9 [PMID 11972053, 19341753, 32406909]; AS3MT [PMID 28537708, 32406909]; CTSL [PMID 23968587, 32406909]; GSTO1 [PMID 16930657, 32406909]; PNP [PMID 12928150, 19248796, 32406909]; SLCO1B1 [PMID 16479312, 32406909].
ARHGAP35 is affected by 3-methylcholanthrene [PMID 20348232]; 5-azacytidine [PMID 20823114]; CGP 52608 [PMID 28238834]; FR900359 [PMID 37730182]; Nor-9-carboxy-delta9-THC [PMID 30521419]; PP2 [PMID 23178654]; aflatoxin B1 [PMID 27153756, 30157460]; amiodarone [PMID 19774075]; aristolochic acid A [PMID 33212167]; arsenite(3-) [PMID 32406909]; atrazine [PMID 22378314]; benzo[a]pyrene [PMID 26314263, 27901495]; benzo[a]pyrene diol epoxide I [PMID 19150397, 26238291]; benzo[e]pyrene [PMID 30157460]; butanal [PMID 26079696]; cadmium atom [PMID 21120746, 35301059]; caffeine [PMID 35688186]; coumarin [PMID 35688186]; dicrotophos [PMID 28302478]; folic acid [PMID 23178654]; ivermectin [PMID 32959892]; methapyrilene [PMID 30157460]; ochratoxin A [PMID 26314263]; paracetamol [PMID 21420995]; silicon dioxide [PMID 25351596].
ARHGAP35 is affected by sodium arsenite [PMID 12760830]; sunitinib [PMID 31533062]; trichostatin A [PMID 24935251]; valproic acid [PMID 29154799].
ARHGAP35 is in a complex with AHR; G3BP1; RORA.